Novel Clinical Campylobacter jejuni Infection Models Based on Sensitization of Mice to Lipooligosaccharide, a Major Bacterial Factor Triggering Innate Immune Responses in Human Campylobacteriosis
Novel Clinical Campylobacter jejuni Infection Models Based on Sensitization of Mice to Lipooligosaccharide, a Major Bacterial Factor Triggering Innate Immune Responses in Human Campylobacteriosis. Soraya Mousavi, et al. Microorganisms. 2020 Apr;8(4):482. PMC7232424, F3

C. jejuni LOS and TLR-4 Signaling. The activation of TLR-4 leads to the synthesis of inflammatory mediators via two different pathways; TRIF-TRAM pathway, which induces the secretion of tumor necrosis factor alpha and TIRAP-MyD88, which is responsible for the LOS response and NF-κB activation.

Automatic matches of the figure's words to Homo sapiens gene names (unchecked): TLR4, IFNA1, NFKB1, NFKB2, REL, RELA, RELB, TNF, IL12A, IL12B, MYD88
